Organism: Homo sapiens

Regulation collected from pathway and interaction resources:
AR (Androgen receptor) regulates transcription of [this gene product] [DoRothEA-reviews, DoRothEA confidence A; PMID 17721441]

Intercellular roles and location: intracellular

Target: ZCCHC9
Identifier: Q8N567
Protein name: Zinc finger CCHC domain-containing protein 9